Receptor: Il22ra1+Il10rb
Organism: Mus musculus

Ligands in cell-cell communication lists:
- Il22 (Interleukin-22): listed by CellChatDB v2; IL10 signalling; secreted signaling; KEGG: mmu04060